Organism: Methylorubrum populi (strain ATCC BAA-705 / NCIMB 13946 / BJ001) (Methylobacterium populi)

Sub-pathway: AMP from ADP
Step 1 of 1: Adenylate kinase, gene adk (Mpop_2143), UniProt B1Z772, EC 2.7.4.3
  AMP + ATP = 2 ADP [RHEA:12973]
  Location: Cytoplasm
  Evidence for the pathway: by sequence model

Sub-pathway: AMP from adenine
Step 1 of 1: Adenine phosphoribosyltransferase, gene apt (Mpop_0575), UniProt B1ZKA1, EC 2.4.2.7
  AMP + diphosphate = 5-phospho-alpha-D-ribose 1-diphosphate + adenine [RHEA:16609]
  Location: Cytoplasm
  Evidence for the pathway: by sequence model

Pathway: AMP biosynthesis via salvage pathway (purine metabolism) in Methylorubrum populi (strain ATCC BAA-705 / NCIMB 13946 / BJ001) (Methylobacterium populi).
